Curated lipid reactions of one Mycobacterium tuberculosis H37Rv enzyme (SwissLipids):

1. di-(9Z)-octadecenoylglycerol + (9Z)-octadecenoyl-CoA => CoA + 1,2,3-tri-(9Z-octadecenoyl)-sn-glycerol (RHEA:45781)

This is Rv3371 (Putative diacyglycerol O-acyltransferase Rv3371, P9WKA9), Mycobacterium tuberculosis H37Rv.